Candidate Homo sapiens genes, from OCR of the figure and alias matching: PAG1, LCK, CSK

Caption: Potential mechanism for HKa-induced endothelial apoptosis and inhibition of angiogenesis. We speculate that HKa interrupts integrin-dependent signaling needed for maintenance of endothelial cell viability; although HKa antiangiogenic receptor has not been defined, our studies demonstrate that it is not uPAR. We propose that through binding to integrin or integrin-associated protein, HKa alters integrin structure, leading to conformational change in integrin cytoplasmic domain. Focal adhesion kinase (FAK) associates with integrin cytoplasmic tail, binds Csk and p56/Lck, and may function as scaffold to enhance interaction between these 2 SFKs in nonperturbed state, leading to inactivation of p56/Lck by Csk-mediated phosphorylation of p56/Lck Y416. After HKa binding, association of FAK with integrin may change, leading to Csk dissociation and degradation, possibly by ubiquitination. In turn, p56/Lck undergoes dephosphorylation on Y505 and phosphorylation on Y394, becoming activated and able to phosphorylate p53 and stimulate expression of Bax and Bak. Bax and Bak induce mitochondrial depolarization, release of cytochrome c, and mitochondrial pathway of apoptosis.
Paper: Novel role for p56/Lck in regulation of endothelial cell survival and angiogenesis. Venkaiah Betapudi, et al. FASEB J. 2016 Oct;30(10):3515-3526. PMC5024698, F8
Pathway figure: Mechanism for HKa-induced endothelial apoptosis and inhibition of angiogenesis
